Oncojanus effect of CI encoding genes on tumorigenesis
The Oncojanus Paradigm of Respiratory Complex I. Giulia Leone, et al. Genes (Basel). 2018 May;9(5):243. PMC5977183, F4

The oncojanus effect of CI encoding genes on tumorigenesis. Mild functional alterations of CI cause mitochondrial ROS overproduction and subsequent activation of the oncogenic Akt/mTORC1 (mammalian Target Of Rapamycin Complex 1) pathway that leads to cell proliferation and survival, epithelial–mesenchymal transition (EMT), and HIF1α stabilization, thus favoring tumor progression. Conversely, severe CI dysfunction provokes the accumulation of tricarboxylic acids (TCA) cycle products NADH and α-ketoglutarate (KG), which impedes Hypoxia Inducible Factor (HIF) 1α stabilization, hypoxic adaptation, ultimately arresting tumor growth. Moreover, the energetic crisis stimulates apoptotic cell death.
